eurycomanone
Homo sapiens, Comparative Toxicogenomics Database, MeSH C506425

Eurycomanone results in decreased expression of protein:
- ANXA1, ERP29, HNRNPA2B1, PHB1, TP53 (PMID 21903368)

Eurycomanone results in decreased expression of mRNA:
- ANXA1, ERP29 (PMID 21903368)

Effects on cell and tissue processes:
- eurycomanone analog results in increased negative regulation of NF-kappaB transcription factor activity, in HEK293 Cells (PMID 24467387)
